SynGO synapse annotation of Rpl23a
GO-CAM causal activity model. Organism: Mus musculus.
Rationale: 14/5/2018 Pim rule: NAS_CPLX_2 rationale: Polyribosomes are present in dendritic spines (PMID:12165474, electron microscopy). The ribosome is the central holoenzyme in the process of "translation (GO:0006412)". RL23A is a generally accepted constituent of the ribosome that together with other ribosomal subunits contributes to the intrinsic activity of the ribosomal complex.. No functions of RL23A are known independent from the ribosomal complex. Inference to term "translation (GO:0006412)" occurs_in "postsynapse (GO:0098794:)" is trivial. C_ref CC: PMID:12165474 (dendritic spine head) P_inf CC: SynGO ID #3157 P_inf CC additional: - Bayes et al.(2012), PMID:23071613, TableS1, prep:psd - Distler et al.(2014), PMID:25211037, Table S1, prep:synapse Complex membership: RL23A protein is a fixed member of the 60S ribosomal subunit complex. - Shown in crystal structure (PMID:28138070, see Fig.1, name: ul23) - GO annotations to "structural constituent of ribosome (GO:0003735)" (ISO and IEA). Experimental description: "In-depth protein profiling of the postsynaptic density from mouse hippocampus using data-independent acquisition proteomics."

Annotated activities:
1. activity of Rpl23a [author statement without traceable support: PMID 25211037]
   part of: translation at postsynapse [PMID 25211037]

Gene products: Rpl23a